Pathway figure: Standards for practical intravenous rapid drug desensitization & delabeling: A WAO committee statement
Paper: PMC9163606
